opn4.1 (ZFIN:ZDB-GENE-030314-2)
Organism: Danio rerio
Type: Gene Ontology causal activity model

Annotated activities:
- opn4.1 acts causally upstream of or within phospholipase C-activating opsin-mediated signaling pathway [direct assay: PMID 21966429]
- opn4.1 acts causally upstream of or within G protein-coupled receptor signaling pathway [direct assay: PMID 24678795]
- opn4.1 has photoreceptor activity [direct assay: PMID 21966429]